MNXR160362: Delta-6 desaturase (14:0/18:4(6Z,9Z,12Z,15Z))(PC sn-2)

Reaction: Phosphatidylcholine(14:0/18:3(9Z,12Z,15Z)) (MNXM1093708) + 2 NADH (MNXM10) + 2 Ferricytochrome b5 (MNXM726596) + O2 (MNXM735438) = Phosphatidylcholine(14:0/18:4(6Z,9Z,12Z,15Z)) (MNXM1093710) + 2 Ferrocytochrome b5 (MNXM726614) + 2 NAD(+) (MNXM8) + 2 H2O (WATER)
Not balanced or not checked.
Compounds:
- Phosphatidylcholine(14:0/18:3(9Z,12Z,15Z)) (MNXM1093708; biggM:pc140183n3)
- NADH (MNXM10; chebi:57945), C21H27N7O14P2, charge -2, SMILES NC(=O)C1=CN([C@@H]2O[C@H](COP(=O)([O-])OP(=O)([O-])OC[C@H]3O[C@@H](N4C=NC5=C4N=CN=C5N)[C@H](O)[C@@H]3O)[C@@H](O)[C@H]2O)C=CC1
- Ferricytochrome b5 (MNXM726596; biggM:ficytb5)
- O2 (MNXM735438; chebi:15379), O2, charge 0, SMILES O=O
- Phosphatidylcholine(14:0/18:4(6Z,9Z,12Z,15Z)) (MNXM1093710; biggM:pc140184n3)
- Ferrocytochrome b5 (MNXM726614; biggM:focytb5)
- NAD(+) (MNXM8; chebi:57540), C21H26N7O14P2, charge -1, SMILES NC(=O)C1=CC=C[N+]([C@@H]2O[C@H](COP(=O)([O-])OP(=O)([O-])OC[C@H]3O[C@@H](N4C=NC5=C4N=CN=C5N)[C@H](O)[C@@H]3O)[C@@H](O)[C@H]2O)=C1
- H2O (WATER; mnx:WATER), H2O, charge 0, SMILES [H]O[H]

The same reaction in each source database:
- BiGG PCD6DS_MYRS_STA_sn2_c (Delta-6 desaturase (14:0/18:4(6Z,9Z,12Z,15Z))(PC sn-2)): 2 H2O H2O + 2 Nicotinamide adenine dinucleotide + 2 Ferrocytochrome b5 + Phosphatidylcholine(14:0/18:4(6Z,9Z,12Z,15Z)) = 2 Nicotinamide adenine dinucleotide - reduced + O2 O2 + 2 Ferricytochrome b5 + Phosphatidylcholine(14:0/18:3(9Z,12Z,15Z))
